MNXR96681: Chlorophyllide a transport via ABC system, thylakoid lumen

Reaction: H(+) [side 1] + ADP [side 1] + Chlorophyllide a [side 2] + phosphate [side 1] = ATP [side 1] + Chlorophyllide a [side 1] + H2O [side 1]
Mass and charge balanced. Transport between compartments.
Compounds:
- H(+) (MNXM1; mnx:PROTON), H, charge 1, SMILES [H+]
- ADP (MNXM40333; chebi:456216), C10H12N5O10P2, charge -3, SMILES NC1=NC=NC2=C1N=CN2[C@@H]1O[C@H](COP(=O)([O-])OP(=O)([O-])[O-])[C@@H](O)[C@H]1O
- Chlorophyllide a (MNXM735405; biggM:chlld)
- phosphate (MNXM9; chebi:43474), HO4P, charge -2, SMILES [H]OP(=O)([O-])[O-]
- ATP (MNXM3; chebi:30616), C10H12N5O13P3, charge -4, SMILES NC1=NC=NC2=C1N=CN2[C@@H]1O[C@H](COP(=O)([O-])OP(=O)([O-])OP(=O)([O-])[O-])[C@@H](O)[C@H]1O
- H2O (WATER; mnx:WATER), H2O, charge 0, SMILES [H]O[H]

The same reaction in each source database:
- BiGG CHLDA2tu (Chlorophyllide a transport via ABC system, thylakoid lumen): ADP C10H12N5O10P2 [chloroplast] + Chlorophyllide a [u] + H+ [chloroplast] + Phosphate [chloroplast] = ATP C10H12N5O13P3 [chloroplast] + Chlorophyllide a [chloroplast] + H2O H2O [chloroplast]
